Category: 5-hydroxytryptamine receptors, ionotropic
Organism: Homo sapiens
Source: HGNC, mainclass

Members (5):
- HTR3A, HTR3B, HTR3C, HTR3D, HTR3E